Relations of Homo sapiens CDY1 in Comparative Toxicogenomics Database, through Pathway Commons
Pathway Commons computed the links between genes from records about chemicals. Many just mean that two genes share a chemical or a treatment in the cited papers.

CDY1 is affected by CGP 52608 [PMID 28238834]; aflatoxin B1 [PMID 27153756].
CDY1 is in a complex with RORA.